MNX1
Organism: Homo sapiens
Identifier: P50219
Protein name: Motor neuron and pancreas homeobox protein 1

Regulation collected from pathway and interaction resources:
- GSK3B (Glycogen synthase kinase-3 beta) inhibits MNX1 [SIGNOR, iPTMnet; PMID 24425879]
- AR (Androgen receptor) regulates transcription of MNX1 [HTRIdb; PMID 20610535]
- FOXP3 (Forkhead box protein P3) regulates transcription of MNX1 [HTRIdb; PMID 20554955]
- MYC (Myc proto-oncogene protein) induces transcription of MNX1 [DoRothEA-A, HTRI, HTRIdb, JASPAR, RegNetwork, TRED, DoRothEA confidence A; PMID 12695333]
- Phosphorylation at Ser77 by GSK3B [SIGNOR; PMID 24425879]
- Phosphorylation at Ser79 by GSK3B [SIGNOR; PMID 24425879]

Intercellular roles and location: intracellular